Reaction: H(+) (MNXM1) + 3-maleylpyruvate (MNXM2190) = 2-oxo-3-(5-oxofuran-2-ylidene)propanoate (MNXM97027) + H2O (WATER)
Mass and charge balanced.
Compounds:
- H(+) (MNXM1; mnx:PROTON), H, charge 1, SMILES [H+]
- 3-maleylpyruvate (MNXM2190; chebi:16727), C7H4O6, charge -2, SMILES O=C([O-])/C=C\C(=O)CC(=O)C(=O)[O-]
- 2-oxo-3-(5-oxofuran-2-ylidene)propanoate (MNXM97027; chebi:65081), C7H3O5, charge -1, SMILES O=C1C=C/C(=C/C(=O)C(=O)[O-])O1
- H2O (WATER; mnx:WATER), H2O, charge 0, SMILES [H]O[H]

The same reaction in each source database:
- KEGG: 2-Oxo-3-(5-oxofuran-2-ylidene)propanoate + H2O <=> Maleylpyruvate
- MetaCyc: 2-oxo-3-(5-oxofuran-2-ylidene)propanoate + H2O => 3-maleylpyruvate + H+
- Rhea: 2-oxo-3-(5-oxofuran-2-ylidene)propanoate + H2O = 3-maleylpyruvate + H(+)
- ModelSEED: H2O + 2-oxo-3-(5-oxofuran-2-ylidene)propanoate = H+ + Maleylpyruvate

Names: 2-oxo-3-(5-oxofuran-2-ylidene)propanoate lactonohydrolase; 2-oxo-3-(5-oxofuran-2-ylidene)propanoate lactonase; RXN-13371.c
EC numbers: 3.1.1.-; 3.1.1.91 (2-oxo-3-(5-oxofuran-2-ylidene)propanoate lactonase)
Source identifiers: KEGG R10135, MetaCyc RXN-13371, Rhea 33967, ModelSEED rxn23628
MetaNetX MNXR113504
